Taz1p (UniProt N1NWI7) (part 18 of 35)

Organism: Saccharomyces cerevisiae S288C

Reactions:
2-MLCL(16:0/16:0/16:0/0:0) => CL(14:1(9Z)/16:1(11Z)/16:1(9Z)/20:1(11Z))
2-MLCL(16:0/16:0/16:0/0:0) => CL(14:1(9Z)/16:1(11Z)/16:1(9Z)/20:1(13Z))
2-MLCL(16:0/16:0/16:0/0:0) => CL(14:1(9Z)/16:1(11Z)/16:1(9Z)/22:0)
2-MLCL(16:0/16:0/16:0/0:0) => CL(14:1(9Z)/16:1(9Z)/16:1(11Z)/24:1(9Z))
2-MLCL(16:0/16:0/16:0/0:0) => CL(14:1(9Z)/16:1(9Z)/16:1(11Z)/26:0)
2-MLCL(16:0/16:0/16:0/0:0) => CL(14:1(9Z)/16:1(9Z)/16:1(11Z)/26:1(11Z))
2-MLCL(16:0/16:0/16:0/0:0) => CL(14:1(9Z)/16:1(9Z)/16:1(11Z)/26:1(9Z))
2-MLCL(16:0/16:0/16:0/0:0) => CL(14:1(9Z)/16:1(9Z)/16:1(9Z)/16:1(11Z))
2-MLCL(16:0/16:0/16:0/0:0) => CL(14:1(9Z)/16:1(9Z)/16:1(9Z)/16:1(9Z))
2-MLCL(16:0/16:0/16:0/0:0) => CL(14:1(9Z)/16:1(9Z)/16:1(9Z)/18:0)
2-MLCL(16:0/16:0/16:0/0:0) => CL(14:1(9Z)/16:1(9Z)/16:1(9Z)/18:1(11Z))
2-MLCL(16:0/16:0/16:0/0:0) => CL(14:1(9Z)/16:1(9Z)/16:1(9Z)/18:1(9Z))
2-MLCL(16:0/16:0/16:0/0:0) => CL(14:1(9Z)/16:1(9Z)/16:1(9Z)/20:0)
2-MLCL(16:0/16:0/16:0/0:0) => CL(14:1(9Z)/16:1(9Z)/16:1(9Z)/20:1(11Z))
2-MLCL(16:0/16:0/16:0/0:0) => CL(14:1(9Z)/16:1(9Z)/16:1(9Z)/20:1(13Z))
2-MLCL(16:0/16:0/16:0/0:0) => CL(14:1(9Z)/16:1(9Z)/16:1(9Z)/22:0)
2-MLCL(16:0/16:0/16:0/0:0) => CL(14:1(9Z)/16:1(9Z)/16:1(9Z)/22:1(11Z))
2-MLCL(16:0/16:0/16:0/0:0) => CL(14:1(9Z)/16:1(9Z)/16:1(9Z)/22:1(9Z))
2-MLCL(16:0/16:0/16:0/0:0) => CL(14:1(9Z)/16:1(9Z)/16:1(9Z)/24:0)
2-MLCL(16:0/16:0/16:0/0:0) => CL(14:1(9Z)/16:1(9Z)/16:1(9Z)/24:1(11Z))
2-MLCL(16:0/16:0/16:0/0:0) => CL(14:1(9Z)/16:1(9Z)/16:1(9Z)/24:1(9Z))
2-MLCL(16:0/16:0/16:0/0:0) => CL(14:1(9Z)/16:1(9Z)/16:1(9Z)/26:0)
2-MLCL(16:0/16:0/16:0/0:0) => CL(14:1(9Z)/16:1(9Z)/16:1(9Z)/26:1(11Z))
2-MLCL(16:0/16:0/16:0/0:0) => CL(14:1(9Z)/16:1(9Z)/16:1(9Z)/26:1(9Z))
2-MLCL(16:0/16:0/16:0/0:0) => CL(14:1(9Z)/16:1(9Z)/18:0/18:0)
2-MLCL(16:0/16:0/16:0/0:0) => CL(14:1(9Z)/16:1(9Z)/18:0/18:1(11Z))
2-MLCL(16:0/16:0/16:0/0:0) => CL(14:1(9Z)/16:1(9Z)/18:0/18:1(9Z))
2-MLCL(16:0/16:0/16:0/0:0) => CL(14:1(9Z)/16:1(9Z)/18:0/20:0)
2-MLCL(16:0/16:0/16:0/0:0) => CL(14:1(9Z)/16:1(9Z)/18:0/20:1(11Z))
2-MLCL(16:0/16:0/16:0/0:0) => CL(14:1(9Z)/16:1(9Z)/18:0/20:1(13Z))
2-MLCL(16:0/16:0/16:0/0:0) => CL(14:1(9Z)/16:1(9Z)/18:0/22:0)
2-MLCL(16:0/16:0/16:0/0:0) => CL(14:1(9Z)/16:1(9Z)/18:0/22:1(11Z))
2-MLCL(16:0/16:0/16:0/0:0) => CL(14:1(9Z)/16:1(9Z)/18:0/22:1(9Z))
2-MLCL(16:0/16:0/16:0/0:0) => CL(14:1(9Z)/16:1(9Z)/18:0/24:0)
2-MLCL(16:0/16:0/16:0/0:0) => CL(14:1(9Z)/16:1(9Z)/18:0/24:1(11Z))
2-MLCL(16:0/16:0/16:0/0:0) => CL(14:1(9Z)/16:1(9Z)/18:0/24:1(9Z))
2-MLCL(16:0/16:0/16:0/0:0) => CL(14:1(9Z)/16:1(9Z)/18:1(11Z)/18:1(11Z))
2-MLCL(16:0/16:0/16:0/0:0) => CL(14:1(9Z)/16:1(9Z)/18:1(11Z)/18:1(9Z))
2-MLCL(16:0/16:0/16:0/0:0) => CL(14:1(9Z)/16:1(9Z)/18:1(11Z)/20:0)
2-MLCL(16:0/16:0/16:0/0:0) => CL(14:1(9Z)/16:1(9Z)/18:1(11Z)/20:1(11Z))
2-MLCL(16:0/16:0/16:0/0:0) => CL(14:1(9Z)/16:1(9Z)/18:1(11Z)/20:1(13Z))
2-MLCL(16:0/16:0/16:0/0:0) => CL(14:1(9Z)/16:1(9Z)/18:1(11Z)/22:0)
2-MLCL(16:0/16:0/16:0/0:0) => CL(14:1(9Z)/16:1(9Z)/18:1(11Z)/22:1(11Z))
2-MLCL(16:0/16:0/16:0/0:0) => CL(14:1(9Z)/16:1(9Z)/18:1(11Z)/22:1(9Z))
2-MLCL(16:0/16:0/16:0/0:0) => CL(14:1(9Z)/16:1(9Z)/18:1(11Z)/24:0)
2-MLCL(16:0/16:0/16:0/0:0) => CL(14:1(9Z)/16:1(9Z)/18:1(11Z)/24:1(11Z))
2-MLCL(16:0/16:0/16:0/0:0) => CL(14:1(9Z)/16:1(9Z)/18:1(11Z)/24:1(9Z))
2-MLCL(16:0/16:0/16:0/0:0) => CL(14:1(9Z)/16:1(9Z)/18:1(9Z)/18:1(11Z))
2-MLCL(16:0/16:0/16:0/0:0) => CL(14:1(9Z)/16:1(9Z)/18:1(9Z)/18:1(9Z))
2-MLCL(16:0/16:0/16:0/0:0) => CL(14:1(9Z)/16:1(9Z)/18:1(9Z)/20:0)
2-MLCL(16:0/16:0/16:0/0:0) => CL(14:1(9Z)/16:1(9Z)/18:1(9Z)/20:1(11Z))
2-MLCL(16:0/16:0/16:0/0:0) => CL(14:1(9Z)/16:1(9Z)/18:1(9Z)/20:1(13Z))
2-MLCL(16:0/16:0/16:0/0:0) => CL(14:1(9Z)/16:1(9Z)/18:1(9Z)/22:0)
2-MLCL(16:0/16:0/16:0/0:0) => CL(14:1(9Z)/18:0/18:0/18:1(9Z))
2-MLCL(18:0/18:0/20:0/0:0) => CL(14:1(9Z)/18:0/18:0/20:0)
2-MLCL(16:0/16:0/16:0/0:0) => CL(14:1(9Z)/18:0/18:0/20:1(11Z))
2-MLCL(16:0/16:0/16:0/0:0) => CL(14:1(9Z)/18:0/18:0/20:1(13Z))
2-MLCL(16:0/16:0/16:0/0:0) => CL(14:1(9Z)/18:0/18:0/22:0)
2-MLCL(16:0/16:0/16:0/0:0) => CL(14:1(9Z)/18:0/18:0/22:1(11Z))
2-MLCL(16:0/16:0/16:0/0:0) => CL(14:1(9Z)/18:0/18:0/22:1(9Z))
2-MLCL(16:0/16:0/16:0/0:0) => CL(14:1(9Z)/18:0/18:1(11Z)/18:1(11Z))
2-MLCL(16:0/16:0/16:0/0:0) => CL(14:1(9Z)/18:0/18:1(11Z)/18:1(9Z))
2-MLCL(16:0/16:0/16:0/0:0) => CL(14:1(9Z)/18:0/18:1(11Z)/20:0)
2-MLCL(16:0/16:0/16:0/0:0) => CL(14:1(9Z)/18:0/18:1(11Z)/20:1(11Z))
2-MLCL(16:0/16:0/16:0/0:0) => CL(14:1(9Z)/18:0/18:1(11Z)/20:1(13Z))
2-MLCL(16:0/16:0/16:0/0:0) => CL(14:1(9Z)/18:0/18:1(11Z)/22:0)
2-MLCL(16:0/16:0/16:0/0:0) => CL(14:1(9Z)/18:0/18:1(11Z)/22:1(11Z))
2-MLCL(16:0/16:0/16:0/0:0) => CL(14:1(9Z)/18:0/18:1(11Z)/22:1(9Z))
2-MLCL(16:0/16:0/16:0/0:0) => CL(14:1(9Z)/18:0/18:1(9Z)/18:1(11Z))
2-MLCL(16:0/16:0/16:0/0:0) => CL(14:1(9Z)/18:0/18:1(9Z)/18:1(9Z))
2-MLCL(16:0/16:0/16:0/0:0) => CL(14:1(9Z)/18:0/18:1(9Z)/20:0)
2-MLCL(16:0/16:0/16:0/0:0) => CL(14:1(9Z)/18:0/18:1(9Z)/20:1(11Z))
2-MLCL(16:0/16:0/16:0/0:0) => CL(14:1(9Z)/18:0/18:1(9Z)/20:1(13Z))
2-MLCL(16:0/16:0/16:0/0:0) => CL(14:1(9Z)/18:0/18:1(9Z)/22:0)
2-MLCL(16:0/16:0/16:0/0:0) => CL(14:1(9Z)/18:0/18:1(9Z)/22:1(11Z))
2-MLCL(16:0/16:0/16:0/0:0) => CL(14:1(9Z)/18:0/18:1(9Z)/22:1(9Z))
2-MLCL(16:0/16:0/16:0/0:0) => CL(14:1(9Z)/18:0/20:0/20:0)
2-MLCL(16:0/16:0/16:0/0:0) => CL(14:1(9Z)/18:0/20:0/20:1(11Z))
2-MLCL(16:0/16:0/16:0/0:0) => CL(14:1(9Z)/18:0/20:0/20:1(13Z))
2-MLCL(16:0/16:0/16:0/0:0) => CL(14:1(9Z)/18:0/20:1(11Z)/20:1(11Z))
2-MLCL(16:0/16:0/16:0/0:0) => CL(14:1(9Z)/18:0/20:1(11Z)/20:1(13Z))
2-MLCL(16:0/16:0/16:0/0:0) => CL(14:1(9Z)/18:0/20:1(13Z)/20:1(11Z))
2-MLCL(16:0/16:0/16:0/0:0) => CL(14:1(9Z)/18:0/20:1(13Z)/20:1(13Z))
2-MLCL(16:0/16:0/16:0/0:0) => CL(14:1(9Z)/18:1(11Z)/14:1(11Z)/18:1(11Z))
2-MLCL(16:0/16:0/16:0/0:0) => CL(14:1(9Z)/18:1(11Z)/14:1(11Z)/18:1(9Z))
2-MLCL(16:0/16:0/16:0/0:0) => CL(14:1(9Z)/18:1(11Z)/14:1(9Z)/18:1(11Z))
2-MLCL(16:0/16:0/16:0/0:0) => CL(14:1(9Z)/18:1(11Z)/14:1(9Z)/18:1(9Z))
2-MLCL(16:0/16:0/16:0/0:0) => CL(14:1(9Z)/18:1(11Z)/18:1(11Z)/18:1(11Z))
2-MLCL(16:0/16:0/16:0/0:0) => CL(14:1(9Z)/18:1(11Z)/18:1(11Z)/18:1(9Z))
2-MLCL(16:0/16:0/16:0/0:0) => CL(14:1(9Z)/18:1(11Z)/18:1(11Z)/20:0)
2-MLCL(16:0/16:0/16:0/0:0) => CL(14:1(9Z)/18:1(11Z)/18:1(11Z)/20:1(11Z))
2-MLCL(16:0/16:0/16:0/0:0) => CL(14:1(9Z)/18:1(11Z)/18:1(11Z)/20:1(13Z))
2-MLCL(16:0/16:0/16:0/0:0) => CL(14:1(9Z)/18:1(11Z)/18:1(11Z)/22:0)
2-MLCL(16:0/16:0/16:0/0:0) => CL(14:1(9Z)/18:1(11Z)/18:1(11Z)/22:1(11Z))
2-MLCL(16:0/16:0/16:0/0:0) => CL(14:1(9Z)/18:1(11Z)/18:1(11Z)/22:1(9Z))
2-MLCL(16:0/16:0/16:0/0:0) => CL(14:1(9Z)/18:1(11Z)/18:1(9Z)/18:1(11Z))
2-MLCL(16:0/16:0/16:0/0:0) => CL(14:1(9Z)/18:1(11Z)/18:1(9Z)/18:1(9Z))
2-MLCL(16:0/16:0/16:0/0:0) => CL(14:1(9Z)/18:1(11Z)/18:1(9Z)/20:0)
2-MLCL(16:0/16:0/16:0/0:0) => CL(14:1(9Z)/18:1(11Z)/18:1(9Z)/20:1(11Z))
2-MLCL(16:0/16:0/16:0/0:0) => CL(14:1(9Z)/18:1(11Z)/18:1(9Z)/20:1(13Z))
2-MLCL(16:0/16:0/16:0/0:0) => CL(14:1(9Z)/18:1(11Z)/18:1(9Z)/22:0)
2-MLCL(16:0/16:0/16:0/0:0) => CL(14:1(9Z)/18:1(11Z)/18:1(9Z)/22:1(11Z))
2-MLCL(16:0/16:0/16:0/0:0) => CL(14:1(9Z)/18:1(11Z)/18:1(9Z)/22:1(9Z))
2-MLCL(16:0/16:0/16:0/0:0) => CL(14:1(9Z)/18:1(11Z)/20:0/20:0)
2-MLCL(16:0/16:0/16:0/0:0) => CL(14:1(9Z)/18:1(11Z)/20:0/20:1(11Z))
2-MLCL(16:0/16:0/16:0/0:0) => CL(14:1(9Z)/18:1(11Z)/20:0/20:1(13Z))
2-MLCL(16:0/16:0/16:0/0:0) => CL(14:1(9Z)/18:1(11Z)/20:1(11Z)/20:1(11Z))
2-MLCL(16:0/16:0/16:0/0:0) => CL(14:1(9Z)/18:1(11Z)/20:1(11Z)/20:1(13Z))
2-MLCL(16:0/16:0/16:0/0:0) => CL(14:1(9Z)/18:1(11Z)/20:1(13Z)/20:1(11Z))
2-MLCL(16:0/16:0/16:0/0:0) => CL(14:1(9Z)/18:1(11Z)/20:1(13Z)/20:1(13Z))
2-MLCL(16:0/16:0/16:0/0:0) => CL(14:1(9Z)/18:1(9Z)/14:1(11Z)/18:1(11Z))
2-MLCL(16:0/16:0/16:0/0:0) => CL(14:1(9Z)/18:1(9Z)/14:1(11Z)/18:1(9Z))
2-MLCL(16:0/16:0/16:0/0:0) => CL(14:1(9Z)/18:1(9Z)/14:1(9Z)/18:1(11Z))
2-MLCL(16:0/16:0/16:0/0:0) => CL(14:1(9Z)/18:1(9Z)/14:1(9Z)/18:1(9Z))
2-MLCL(16:0/16:0/16:0/0:0) => CL(14:1(9Z)/18:1(9Z)/18:1(11Z)/18:1(11Z))
2-MLCL(16:0/16:0/16:0/0:0) => CL(14:1(9Z)/18:1(9Z)/18:1(11Z)/18:1(9Z))
2-MLCL(16:0/16:0/16:0/0:0) => CL(14:1(9Z)/18:1(9Z)/18:1(11Z)/20:0)
2-MLCL(16:0/16:0/16:0/0:0) => CL(14:1(9Z)/18:1(9Z)/18:1(11Z)/20:1(11Z))
2-MLCL(16:0/16:0/16:0/0:0) => CL(14:1(9Z)/18:1(9Z)/18:1(11Z)/20:1(13Z))
2-MLCL(16:0/16:0/16:0/0:0) => CL(14:1(9Z)/18:1(9Z)/18:1(11Z)/22:0)
2-MLCL(16:0/16:0/16:0/0:0) => CL(14:1(9Z)/18:1(9Z)/18:1(11Z)/22:1(11Z))
2-MLCL(16:0/16:0/16:0/0:0) => CL(14:1(9Z)/18:1(9Z)/18:1(11Z)/22:1(9Z))
2-MLCL(16:0/16:0/16:0/0:0) => CL(14:1(9Z)/18:1(9Z)/18:1(9Z)/18:1(11Z))
2-MLCL(16:0/16:0/16:0/0:0) => CL(14:1(9Z)/18:1(9Z)/18:1(9Z)/18:1(9Z))
2-MLCL(16:0/16:0/16:0/0:0) => CL(14:1(9Z)/18:1(9Z)/18:1(9Z)/20:0)
2-MLCL(16:0/16:0/16:0/0:0) => CL(14:1(9Z)/18:1(9Z)/18:1(9Z)/20:1(11Z))
2-MLCL(16:0/16:0/16:0/0:0) => CL(14:1(9Z)/18:1(9Z)/18:1(9Z)/20:1(13Z))
2-MLCL(16:0/16:0/16:0/0:0) => CL(14:1(9Z)/18:1(9Z)/18:1(9Z)/22:0)
2-MLCL(16:0/16:0/16:0/0:0) => CL(14:1(9Z)/22:1(9Z)/14:1(11Z)/22:1(11Z))
2-MLCL(16:0/16:0/16:0/0:0) => CL(14:1(9Z)/22:1(9Z)/14:1(11Z)/22:1(9Z))
2-MLCL(16:0/16:0/16:0/0:0) => CL(14:1(9Z)/22:1(9Z)/14:1(9Z)/22:1(11Z))
2-MLCL(16:0/16:0/16:0/0:0) => CL(14:1(9Z)/22:1(9Z)/14:1(9Z)/22:1(9Z))
2-MLCL(15:0/15:0/15:0/0:0) => CL(15:0/15:0/15:0/15:0)
2-MLCL(15:0/15:0/15:0/0:0) => CL(15:0/15:0/15:0/15:1(11Z))
2-MLCL(15:0/15:0/15:1(9Z)/0:0) => CL(15:0/15:0/15:0/15:1(9Z))
2-MLCL(15:0/15:0/15:0/0:0) => CL(15:0/15:0/15:0/23:1(11Z))
2-MLCL(15:0/15:0/15:0/0:0) => CL(15:0/15:0/15:0/23:1(9Z))
2-MLCL(15:0/15:0/25:0/0:0) => CL(15:0/15:0/15:0/25:0)
2-MLCL(15:0/15:0/15:0/0:0) => CL(15:0/15:0/15:0/25:1(11Z))
2-MLCL(15:0/15:0/15:0/0:0) => CL(15:0/15:0/15:0/25:1(9Z))
2-MLCL(15:0/15:0/27:0/0:0) => CL(15:0/15:0/15:0/27:0)
2-MLCL(15:0/15:0/15:0/0:0) => CL(15:0/15:0/15:0/27:1(11Z))
2-MLCL(15:0/15:0/15:0/0:0) => CL(15:0/15:0/15:0/27:1(9Z))
2-MLCL(16:0/16:0/16:0/0:0) => CL(15:0/15:0/15:1(11Z)/23:1(11Z))
2-MLCL(16:0/16:0/16:0/0:0) => CL(15:0/15:0/15:1(11Z)/23:1(9Z))
2-MLCL(16:0/16:0/16:0/0:0) => CL(15:0/15:0/15:1(11Z)/25:0)
2-MLCL(16:0/16:0/16:0/0:0) => CL(15:0/15:0/15:1(11Z)/25:1(11Z))
2-MLCL(16:0/16:0/16:0/0:0) => CL(15:0/15:0/15:1(11Z)/25:1(9Z))
2-MLCL(16:0/16:0/16:0/0:0) => CL(15:0/15:0/15:1(11Z)/27:0)
2-MLCL(16:0/16:0/16:0/0:0) => CL(15:0/15:0/15:1(11Z)/27:1(11Z))
2-MLCL(16:0/16:0/16:0/0:0) => CL(15:0/15:0/15:1(11Z)/27:1(9Z))
2-MLCL(15:0/15:0/15:1(9Z)/0:0) => CL(15:0/15:0/15:1(9Z)/23:1(11Z))
2-MLCL(15:0/15:0/15:1(9Z)/0:0) => CL(15:0/15:0/15:1(9Z)/23:1(9Z))
2-MLCL(15:0/15:0/15:1(9Z)/0:0) => CL(15:0/15:0/15:1(9Z)/25:0)
2-MLCL(15:0/15:0/15:1(9Z)/0:0) => CL(15:0/15:0/15:1(9Z)/25:1(11Z))
2-MLCL(15:0/15:0/15:1(9Z)/0:0) => CL(15:0/15:0/15:1(9Z)/25:1(9Z))
2-MLCL(15:0/15:0/15:1(9Z)/0:0) => CL(15:0/15:0/15:1(9Z)/27:0)
2-MLCL(15:0/15:0/15:1(9Z)/0:0) => CL(15:0/15:0/15:1(9Z)/27:1(11Z))
2-MLCL(15:0/15:0/15:1(9Z)/0:0) => CL(15:0/15:0/15:1(9Z)/27:1(9Z))
2-MLCL(15:0/15:0/16:0/0:0) => CL(15:0/15:0/16:0/16:1(11Z))
2-MLCL(15:0/15:0/16:0/0:0) => CL(15:0/15:0/16:0/16:1(9Z))
2-MLCL(15:0/16:0/18:0/0:0) => CL(15:0/15:0/16:0/18:0)
2-MLCL(15:0/15:0/16:0/0:0) => CL(15:0/15:0/16:0/18:1(11Z))
2-MLCL(15:0/15:0/16:0/0:0) => CL(15:0/15:0/16:0/18:1(9Z))
2-MLCL(15:0/16:0/20:0/0:0) => CL(15:0/15:0/16:0/20:0)
2-MLCL(15:0/15:0/16:0/0:0) => CL(15:0/15:0/16:0/20:1(11Z))
2-MLCL(15:0/15:0/16:0/0:0) => CL(15:0/15:0/16:0/20:1(13Z))
2-MLCL(15:0/16:0/22:0/0:0) => CL(15:0/15:0/16:0/22:0)
2-MLCL(15:0/15:0/16:0/0:0) => CL(15:0/15:0/16:0/22:1(11Z))
2-MLCL(15:0/15:0/16:0/0:0) => CL(15:0/15:0/16:0/22:1(9Z))
2-MLCL(15:0/16:0/24:0/0:0) => CL(15:0/15:0/16:0/24:0)
2-MLCL(15:0/15:0/16:0/0:0) => CL(15:0/15:0/16:0/24:1(11Z))
2-MLCL(15:0/15:0/16:0/0:0) => CL(15:0/15:0/16:0/24:1(9Z))
2-MLCL(15:0/16:0/26:0/0:0) => CL(15:0/15:0/16:0/26:0)
2-MLCL(15:0/15:0/16:0/0:0) => CL(15:0/15:0/16:0/26:1(11Z))
2-MLCL(15:0/15:0/16:0/0:0) => CL(15:0/15:0/16:0/26:1(9Z))
2-MLCL(16:0/16:0/16:0/0:0) => CL(15:0/15:0/16:1(11Z)/18:0)
2-MLCL(16:0/16:0/16:0/0:0) => CL(15:0/15:0/16:1(11Z)/18:1(11Z))
2-MLCL(16:0/16:0/16:0/0:0) => CL(15:0/15:0/16:1(11Z)/18:1(9Z))
2-MLCL(16:0/16:0/16:0/0:0) => CL(15:0/15:0/16:1(11Z)/20:0)
2-MLCL(16:0/16:0/16:0/0:0) => CL(15:0/15:0/16:1(11Z)/20:1(11Z))
2-MLCL(16:0/16:0/16:0/0:0) => CL(15:0/15:0/16:1(11Z)/20:1(13Z))
2-MLCL(16:0/16:0/16:0/0:0) => CL(15:0/15:0/16:1(11Z)/22:0)
2-MLCL(16:0/16:0/16:0/0:0) => CL(15:0/15:0/16:1(11Z)/22:1(11Z))
2-MLCL(16:0/16:0/16:0/0:0) => CL(15:0/15:0/16:1(11Z)/22:1(9Z))
2-MLCL(16:0/16:0/16:0/0:0) => CL(15:0/15:0/16:1(11Z)/24:0)
2-MLCL(16:0/16:0/16:0/0:0) => CL(15:0/15:0/16:1(11Z)/24:1(11Z))
2-MLCL(16:0/16:0/16:0/0:0) => CL(15:0/15:0/16:1(11Z)/24:1(9Z))
2-MLCL(16:0/16:0/16:0/0:0) => CL(15:0/15:0/16:1(11Z)/26:0)
2-MLCL(16:0/16:0/16:0/0:0) => CL(15:0/15:0/16:1(11Z)/26:1(11Z))
2-MLCL(16:0/16:0/16:0/0:0) => CL(15:0/15:0/16:1(11Z)/26:1(9Z))
2-MLCL(15:0/15:0/16:1(9Z)/0:0) => CL(15:0/15:0/16:1(9Z)/18:0)
2-MLCL(15:0/15:0/16:1(9Z)/0:0) => CL(15:0/15:0/16:1(9Z)/18:1(11Z))
2-MLCL(15:0/15:0/16:1(9Z)/0:0) => CL(15:0/15:0/16:1(9Z)/18:1(9Z))
2-MLCL(15:0/15:0/16:1(9Z)/0:0) => CL(15:0/15:0/16:1(9Z)/20:0)
2-MLCL(15:0/15:0/16:1(9Z)/0:0) => CL(15:0/15:0/16:1(9Z)/20:1(11Z))
2-MLCL(15:0/15:0/16:1(9Z)/0:0) => CL(15:0/15:0/16:1(9Z)/20:1(13Z))
2-MLCL(15:0/15:0/16:1(9Z)/0:0) => CL(15:0/15:0/16:1(9Z)/22:0)
2-MLCL(15:0/15:0/16:1(9Z)/0:0) => CL(15:0/15:0/16:1(9Z)/22:1(11Z))
2-MLCL(15:0/15:0/16:1(9Z)/0:0) => CL(15:0/15:0/16:1(9Z)/22:1(9Z))
2-MLCL(15:0/15:0/16:1(9Z)/0:0) => CL(15:0/15:0/16:1(9Z)/24:0)
2-MLCL(15:0/15:0/16:1(9Z)/0:0) => CL(15:0/15:0/16:1(9Z)/24:1(11Z))
2-MLCL(15:0/15:0/16:1(9Z)/0:0) => CL(15:0/15:0/16:1(9Z)/24:1(9Z))
2-MLCL(15:0/15:0/16:1(9Z)/0:0) => CL(15:0/15:0/16:1(9Z)/26:0)
2-MLCL(15:0/15:0/16:1(9Z)/0:0) => CL(15:0/15:0/16:1(9Z)/26:1(11Z))
2-MLCL(15:0/15:0/16:1(9Z)/0:0) => CL(15:0/15:0/16:1(9Z)/26:1(9Z))
2-MLCL(15:0/15:0/18:0/0:0) => CL(15:0/15:0/18:0/18:1(11Z))
2-MLCL(15:0/15:0/18:0/0:0) => CL(15:0/15:0/18:0/18:1(9Z))
2-MLCL(15:0/18:0/20:0/0:0) => CL(15:0/15:0/18:0/20:0)
2-MLCL(15:0/15:0/18:0/0:0) => CL(15:0/15:0/18:0/20:1(11Z))
2-MLCL(15:0/15:0/18:0/0:0) => CL(15:0/15:0/18:0/20:1(13Z))
2-MLCL(15:0/18:0/22:0/0:0) => CL(15:0/15:0/18:0/22:0)
2-MLCL(15:0/15:0/18:0/0:0) => CL(15:0/15:0/18:0/22:1(11Z))
2-MLCL(15:0/15:0/18:0/0:0) => CL(15:0/15:0/18:0/22:1(9Z))
2-MLCL(15:0/18:0/24:0/0:0) => CL(15:0/15:0/18:0/24:0)
2-MLCL(15:0/15:0/18:0/0:0) => CL(15:0/15:0/18:0/24:1(11Z))
2-MLCL(15:0/15:0/18:0/0:0) => CL(15:0/15:0/18:0/24:1(9Z))
2-MLCL(16:0/16:0/16:0/0:0) => CL(15:0/15:0/18:1(11Z)/20:0)
2-MLCL(16:0/16:0/16:0/0:0) => CL(15:0/15:0/18:1(11Z)/20:1(11Z))
2-MLCL(16:0/16:0/16:0/0:0) => CL(15:0/15:0/18:1(11Z)/20:1(13Z))
2-MLCL(16:0/16:0/16:0/0:0) => CL(15:0/15:0/18:1(11Z)/22:0)
2-MLCL(16:0/16:0/16:0/0:0) => CL(15:0/15:0/18:1(11Z)/22:1(11Z))
2-MLCL(16:0/16:0/16:0/0:0) => CL(15:0/15:0/18:1(11Z)/22:1(9Z))
2-MLCL(16:0/16:0/16:0/0:0) => CL(15:0/15:0/18:1(11Z)/24:0)
2-MLCL(16:0/16:0/16:0/0:0) => CL(15:0/15:0/18:1(11Z)/24:1(11Z))
2-MLCL(16:0/16:0/16:0/0:0) => CL(15:0/15:0/18:1(11Z)/24:1(9Z))
2-MLCL(16:0/16:0/16:0/0:0) => CL(15:0/15:0/18:1(9Z)/20:0)
2-MLCL(16:0/16:0/16:0/0:0) => CL(15:0/15:0/18:1(9Z)/20:1(11Z))
2-MLCL(16:0/16:0/16:0/0:0) => CL(15:0/15:1(11Z)/15:1(11Z)/25:1(11Z))
2-MLCL(16:0/16:0/16:0/0:0) => CL(15:0/15:1(11Z)/15:1(11Z)/25:1(9Z))
2-MLCL(16:0/16:0/16:0/0:0) => CL(15:0/15:1(11Z)/15:1(11Z)/27:0)
2-MLCL(16:0/16:0/16:0/0:0) => CL(15:0/15:1(11Z)/15:1(11Z)/27:1(11Z))
2-MLCL(16:0/16:0/16:0/0:0) => CL(15:0/15:1(11Z)/15:1(11Z)/27:1(9Z))
2-MLCL(16:0/16:0/16:0/0:0) => CL(15:0/15:1(11Z)/15:1(9Z)/15:1(11Z))
2-MLCL(16:0/16:0/16:0/0:0) => CL(15:0/15:1(11Z)/15:1(9Z)/15:1(9Z))
2-MLCL(16:0/16:0/16:0/0:0) => CL(15:0/15:1(11Z)/15:1(9Z)/23:1(11Z))
2-MLCL(16:0/16:0/16:0/0:0) => CL(15:0/15:1(11Z)/15:1(9Z)/23:1(9Z))
2-MLCL(16:0/16:0/16:0/0:0) => CL(15:0/15:1(11Z)/15:1(9Z)/25:0)
2-MLCL(16:0/16:0/16:0/0:0) => CL(15:0/15:1(11Z)/15:1(9Z)/25:1(11Z))
2-MLCL(16:0/16:0/16:0/0:0) => CL(15:0/15:1(11Z)/15:1(9Z)/25:1(9Z))
2-MLCL(16:0/16:0/16:0/0:0) => CL(15:0/15:1(11Z)/15:1(9Z)/27:0)
2-MLCL(16:0/16:0/16:0/0:0) => CL(15:0/15:1(11Z)/15:1(9Z)/27:1(11Z))
2-MLCL(16:0/16:0/16:0/0:0) => CL(15:0/15:1(11Z)/15:1(9Z)/27:1(9Z))
2-MLCL(16:0/16:0/16:0/0:0) => CL(15:0/15:1(11Z)/16:0/16:0)
2-MLCL(16:0/16:0/16:0/0:0) => CL(15:0/15:1(11Z)/16:0/16:1(11Z))
2-MLCL(16:0/16:0/16:0/0:0) => CL(15:0/15:1(11Z)/16:0/16:1(9Z))
2-MLCL(16:0/16:0/16:0/0:0) => CL(15:0/15:1(11Z)/16:0/18:0)
2-MLCL(16:0/16:0/16:0/0:0) => CL(15:0/15:1(11Z)/16:0/18:1(11Z))
2-MLCL(16:0/16:0/16:0/0:0) => CL(15:0/15:1(11Z)/16:0/18:1(9Z))
2-MLCL(16:0/16:0/16:0/0:0) => CL(15:0/15:1(11Z)/16:0/20:0)
2-MLCL(16:0/16:0/16:0/0:0) => CL(15:0/15:1(11Z)/16:0/20:1(11Z))
2-MLCL(16:0/16:0/16:0/0:0) => CL(15:0/15:1(11Z)/16:0/20:1(13Z))
2-MLCL(16:0/16:0/16:0/0:0) => CL(15:0/15:1(11Z)/16:0/22:0)
2-MLCL(16:0/16:0/16:0/0:0) => CL(15:0/15:1(11Z)/16:0/22:1(11Z))
2-MLCL(16:0/16:0/16:0/0:0) => CL(15:0/15:1(11Z)/16:0/22:1(9Z))
2-MLCL(16:0/16:0/16:0/0:0) => CL(15:0/15:1(11Z)/16:0/24:0)
2-MLCL(16:0/16:0/16:0/0:0) => CL(15:0/15:1(11Z)/16:0/24:1(11Z))
2-MLCL(16:0/16:0/16:0/0:0) => CL(15:0/15:1(11Z)/16:0/24:1(9Z))
2-MLCL(16:0/16:0/16:0/0:0) => CL(15:0/15:1(11Z)/16:0/26:0)
2-MLCL(16:0/16:0/16:0/0:0) => CL(15:0/15:1(11Z)/16:0/26:1(11Z))
2-MLCL(16:0/16:0/16:0/0:0) => CL(15:0/15:1(11Z)/16:0/26:1(9Z))
2-MLCL(16:0/16:0/16:0/0:0) => CL(15:0/15:1(11Z)/16:1(11Z)/16:1(11Z))
2-MLCL(16:0/16:0/16:0/0:0) => CL(15:0/15:1(11Z)/16:1(11Z)/16:1(9Z))
2-MLCL(16:0/16:0/16:0/0:0) => CL(15:0/15:1(11Z)/16:1(11Z)/18:0)
2-MLCL(16:0/16:0/16:0/0:0) => CL(15:0/15:1(11Z)/16:1(11Z)/18:1(11Z))
2-MLCL(16:0/16:0/16:0/0:0) => CL(15:0/15:1(11Z)/16:1(11Z)/18:1(9Z))
2-MLCL(16:0/16:0/16:0/0:0) => CL(15:0/15:1(11Z)/16:1(11Z)/20:0)
2-MLCL(16:0/16:0/16:0/0:0) => CL(15:0/15:1(11Z)/16:1(11Z)/20:1(11Z))
2-MLCL(16:0/16:0/16:0/0:0) => CL(15:0/15:1(11Z)/16:1(11Z)/20:1(13Z))
2-MLCL(16:0/16:0/16:0/0:0) => CL(15:0/15:1(11Z)/16:1(11Z)/22:0)
2-MLCL(16:0/16:0/16:0/0:0) => CL(15:0/15:1(11Z)/16:1(11Z)/22:1(11Z))
2-MLCL(16:0/16:0/16:0/0:0) => CL(15:0/15:1(11Z)/16:1(11Z)/22:1(9Z))
2-MLCL(16:0/16:0/16:0/0:0) => CL(15:0/15:1(11Z)/16:1(11Z)/24:0)
2-MLCL(16:0/16:0/16:0/0:0) => CL(15:0/15:1(11Z)/16:1(11Z)/24:1(11Z))
2-MLCL(16:0/16:0/16:0/0:0) => CL(15:0/15:1(11Z)/16:1(11Z)/24:1(9Z))
2-MLCL(16:0/16:0/16:0/0:0) => CL(15:0/15:1(11Z)/16:1(11Z)/26:0)
2-MLCL(16:0/16:0/16:0/0:0) => CL(15:0/15:1(11Z)/16:1(11Z)/26:1(11Z))
2-MLCL(16:0/16:0/16:0/0:0) => CL(15:0/15:1(11Z)/16:1(11Z)/26:1(9Z))
2-MLCL(16:0/16:0/16:0/0:0) => CL(15:0/15:1(11Z)/16:1(9Z)/16:1(11Z))
2-MLCL(16:0/16:0/16:0/0:0) => CL(15:0/15:1(11Z)/16:1(9Z)/16:1(9Z))
2-MLCL(16:0/16:0/16:0/0:0) => CL(15:0/15:1(11Z)/16:1(9Z)/18:0)
2-MLCL(16:0/16:0/16:0/0:0) => CL(15:0/15:1(11Z)/16:1(9Z)/18:1(11Z))
2-MLCL(16:0/16:0/16:0/0:0) => CL(15:0/15:1(11Z)/16:1(9Z)/18:1(9Z))
2-MLCL(16:0/16:0/16:0/0:0) => CL(15:0/15:1(11Z)/16:1(9Z)/20:0)
2-MLCL(16:0/16:0/16:0/0:0) => CL(15:0/15:1(11Z)/16:1(9Z)/20:1(11Z))
2-MLCL(16:0/16:0/16:0/0:0) => CL(15:0/15:1(11Z)/16:1(9Z)/20:1(13Z))
2-MLCL(16:0/16:0/16:0/0:0) => CL(15:0/15:1(11Z)/16:1(9Z)/22:0)
2-MLCL(16:0/16:0/16:0/0:0) => CL(15:0/15:1(11Z)/16:1(9Z)/22:1(11Z))
2-MLCL(16:0/16:0/16:0/0:0) => CL(15:0/15:1(11Z)/16:1(9Z)/22:1(9Z))
2-MLCL(16:0/16:0/16:0/0:0) => CL(15:0/15:1(11Z)/16:1(9Z)/24:0)
2-MLCL(16:0/16:0/16:0/0:0) => CL(15:0/15:1(11Z)/16:1(9Z)/24:1(11Z))
2-MLCL(16:0/16:0/16:0/0:0) => CL(15:0/15:1(11Z)/16:1(9Z)/24:1(9Z))
2-MLCL(16:0/16:0/16:0/0:0) => CL(15:0/15:1(11Z)/16:1(9Z)/26:0)
2-MLCL(16:0/16:0/16:0/0:0) => CL(15:0/15:1(11Z)/16:1(9Z)/26:1(11Z))
2-MLCL(16:0/16:0/16:0/0:0) => CL(15:0/15:1(11Z)/16:1(9Z)/26:1(9Z))
2-MLCL(16:0/16:0/16:0/0:0) => CL(15:0/15:1(11Z)/18:0/18:0)
2-MLCL(16:0/16:0/16:0/0:0) => CL(15:0/15:1(11Z)/18:0/18:1(11Z))
2-MLCL(16:0/16:0/16:0/0:0) => CL(15:0/15:1(11Z)/18:0/18:1(9Z))
2-MLCL(16:0/16:0/16:0/0:0) => CL(15:0/15:1(11Z)/18:0/20:0)
2-MLCL(16:0/16:0/16:0/0:0) => CL(15:0/15:1(11Z)/18:0/20:1(11Z))
2-MLCL(16:0/16:0/16:0/0:0) => CL(15:0/15:1(11Z)/18:0/20:1(13Z))
2-MLCL(16:0/16:0/16:0/0:0) => CL(15:0/15:1(11Z)/18:0/22:0)
2-MLCL(16:0/16:0/16:0/0:0) => CL(15:0/15:1(11Z)/18:0/22:1(11Z))
2-MLCL(16:0/16:0/16:0/0:0) => CL(15:0/15:1(11Z)/18:0/22:1(9Z))
2-MLCL(16:0/16:0/16:0/0:0) => CL(15:0/15:1(11Z)/18:0/24:0)
2-MLCL(16:0/16:0/16:0/0:0) => CL(15:0/15:1(11Z)/18:0/24:1(11Z))
2-MLCL(16:0/16:0/16:0/0:0) => CL(15:0/15:1(11Z)/18:0/24:1(9Z))
2-MLCL(16:0/16:0/16:0/0:0) => CL(15:0/15:1(11Z)/18:1(11Z)/18:1(11Z))
2-MLCL(16:0/16:0/16:0/0:0) => CL(15:0/15:1(11Z)/18:1(11Z)/18:1(9Z))
2-MLCL(16:0/16:0/16:0/0:0) => CL(15:0/15:1(11Z)/18:1(11Z)/20:0)
2-MLCL(16:0/16:0/16:0/0:0) => CL(15:0/15:1(11Z)/18:1(11Z)/20:1(11Z))
2-MLCL(16:0/16:0/16:0/0:0) => CL(15:0/15:1(11Z)/18:1(11Z)/20:1(13Z))
2-MLCL(16:0/16:0/16:0/0:0) => CL(15:0/15:1(11Z)/18:1(11Z)/22:0)
2-MLCL(16:0/16:0/16:0/0:0) => CL(15:0/15:1(11Z)/18:1(11Z)/22:1(11Z))
2-MLCL(16:0/16:0/16:0/0:0) => CL(15:0/15:1(11Z)/18:1(11Z)/22:1(9Z))
2-MLCL(16:0/16:0/16:0/0:0) => CL(15:0/15:1(11Z)/18:1(11Z)/24:0)
2-MLCL(16:0/16:0/16:0/0:0) => CL(15:0/15:1(11Z)/18:1(11Z)/24:1(11Z))
2-MLCL(16:0/16:0/16:0/0:0) => CL(15:0/15:1(11Z)/18:1(11Z)/24:1(9Z))
2-MLCL(16:0/16:0/16:0/0:0) => CL(15:0/15:1(11Z)/18:1(9Z)/18:1(11Z))
2-MLCL(16:0/16:0/16:0/0:0) => CL(15:0/15:1(11Z)/18:1(9Z)/18:1(9Z))
2-MLCL(16:0/16:0/16:0/0:0) => CL(15:0/15:1(11Z)/18:1(9Z)/20:0)
2-MLCL(16:0/16:0/16:0/0:0) => CL(15:0/15:1(11Z)/18:1(9Z)/20:1(11Z))
2-MLCL(16:0/16:0/16:0/0:0) => CL(15:0/15:1(11Z)/18:1(9Z)/20:1(13Z))
2-MLCL(16:0/16:0/16:0/0:0) => CL(15:0/15:1(11Z)/18:1(9Z)/22:0)
2-MLCL(16:0/16:0/16:0/0:0) => CL(15:0/15:1(11Z)/18:1(9Z)/22:1(11Z))
2-MLCL(16:0/16:0/16:0/0:0) => CL(15:0/15:1(11Z)/18:1(9Z)/22:1(9Z))
2-MLCL(16:0/16:0/16:0/0:0) => CL(15:0/15:1(11Z)/18:1(9Z)/24:0)
2-MLCL(16:0/16:0/16:0/0:0) => CL(15:0/15:1(11Z)/18:1(9Z)/24:1(11Z))
2-MLCL(16:0/16:0/16:0/0:0) => CL(15:0/15:1(11Z)/18:1(9Z)/24:1(9Z))
2-MLCL(16:0/16:0/16:0/0:0) => CL(15:0/15:1(11Z)/20:0/20:0)
2-MLCL(16:0/16:0/16:0/0:0) => CL(15:0/15:1(11Z)/20:0/20:1(11Z))
2-MLCL(16:0/16:0/16:0/0:0) => CL(15:0/15:1(11Z)/20:0/20:1(13Z))
2-MLCL(16:0/16:0/16:0/0:0) => CL(15:0/15:1(11Z)/20:0/22:0)
2-MLCL(16:0/16:0/16:0/0:0) => CL(15:0/15:1(11Z)/20:0/22:1(11Z))
2-MLCL(16:0/16:0/16:0/0:0) => CL(15:0/15:1(11Z)/20:0/22:1(9Z))
2-MLCL(16:0/16:0/16:0/0:0) => CL(15:0/15:1(11Z)/20:1(11Z)/20:1(11Z))
2-MLCL(16:0/16:0/16:0/0:0) => CL(15:0/15:1(11Z)/20:1(11Z)/20:1(13Z))
2-MLCL(16:0/16:0/16:0/0:0) => CL(15:0/15:1(11Z)/20:1(11Z)/22:0)
2-MLCL(16:0/16:0/16:0/0:0) => CL(15:0/15:1(11Z)/20:1(11Z)/22:1(11Z))
2-MLCL(16:0/16:0/16:0/0:0) => CL(15:0/15:1(11Z)/20:1(11Z)/22:1(9Z))
2-MLCL(16:0/16:0/16:0/0:0) => CL(15:0/15:1(11Z)/20:1(13Z)/20:1(11Z))
2-MLCL(16:0/16:0/16:0/0:0) => CL(15:0/15:1(11Z)/20:1(13Z)/20:1(13Z))
2-MLCL(16:0/16:0/16:0/0:0) => CL(15:0/15:1(11Z)/20:1(13Z)/22:0)
2-MLCL(16:0/16:0/16:0/0:0) => CL(15:0/15:1(11Z)/20:1(13Z)/22:1(11Z))
2-MLCL(16:0/16:0/16:0/0:0) => CL(15:0/15:1(11Z)/20:1(13Z)/22:1(9Z))
2-MLCL(16:0/16:0/16:0/0:0) => CL(15:0/15:1(9Z)/15:0/15:1(11Z))
2-MLCL(16:0/16:0/16:0/0:0) => CL(15:0/15:1(9Z)/15:0/15:1(9Z))
2-MLCL(16:0/16:0/16:0/0:0) => CL(15:0/15:1(9Z)/15:1(11Z)/15:1(11Z))
2-MLCL(16:0/16:0/16:0/0:0) => CL(15:0/15:1(9Z)/15:1(11Z)/15:1(9Z))
2-MLCL(16:0/16:0/16:0/0:0) => CL(15:0/15:1(9Z)/15:1(11Z)/23:1(11Z))
2-MLCL(16:0/16:0/16:0/0:0) => CL(15:0/15:1(9Z)/15:1(11Z)/23:1(9Z))
2-MLCL(16:0/16:0/16:0/0:0) => CL(15:0/15:1(9Z)/15:1(11Z)/25:0)
2-MLCL(16:0/16:0/16:0/0:0) => CL(15:0/15:1(9Z)/15:1(11Z)/25:1(11Z))
2-MLCL(15:0/15:1(9Z)/16:1(9Z)/0:0) => CL(15:0/15:1(9Z)/16:1(9Z)/16:1(9Z))
2-MLCL(15:0/15:1(9Z)/16:1(9Z)/0:0) => CL(15:0/15:1(9Z)/16:1(9Z)/18:0)
2-MLCL(15:0/15:1(9Z)/16:1(9Z)/0:0) => CL(15:0/15:1(9Z)/16:1(9Z)/18:1(11Z))
2-MLCL(15:0/15:1(9Z)/16:1(9Z)/0:0) => CL(15:0/15:1(9Z)/16:1(9Z)/18:1(9Z))
2-MLCL(15:0/15:1(9Z)/16:1(9Z)/0:0) => CL(15:0/15:1(9Z)/16:1(9Z)/20:0)
2-MLCL(15:0/15:1(9Z)/16:1(9Z)/0:0) => CL(15:0/15:1(9Z)/16:1(9Z)/20:1(11Z))
2-MLCL(15:0/15:1(9Z)/16:1(9Z)/0:0) => CL(15:0/15:1(9Z)/16:1(9Z)/20:1(13Z))
2-MLCL(15:0/15:1(9Z)/16:1(9Z)/0:0) => CL(15:0/15:1(9Z)/16:1(9Z)/22:0)
2-MLCL(15:0/15:1(9Z)/16:1(9Z)/0:0) => CL(15:0/15:1(9Z)/16:1(9Z)/22:1(11Z))
2-MLCL(15:0/15:1(9Z)/16:1(9Z)/0:0) => CL(15:0/15:1(9Z)/16:1(9Z)/22:1(9Z))
2-MLCL(15:0/15:1(9Z)/16:1(9Z)/0:0) => CL(15:0/15:1(9Z)/16:1(9Z)/24:0)
2-MLCL(15:0/15:1(9Z)/16:1(9Z)/0:0) => CL(15:0/15:1(9Z)/16:1(9Z)/24:1(11Z))
2-MLCL(15:0/15:1(9Z)/16:1(9Z)/0:0) => CL(15:0/15:1(9Z)/16:1(9Z)/24:1(9Z))